ADAM2 (Homo sapiens): relations recorded in Comparative Toxicogenomics Database

ADAM2 is affected by Arsenic [PMID 25304211]; Zinc deficiency [PMID 16870260]; aflatoxin B1 [PMID 27153756, 30157460]; benzo[a]pyrene [PMID 27901495]; calcitriol [PMID 21592394]; copper(II) sulfate [PMID 19549813]; folic acid [PMID 21867686]; testosterone [PMID 21592394]; zinc dichloride [PMID 16870260].